Organism: Homo sapiens
Source: CORUM
Cell line: MCF-7 cells
Purification: coimmunoprecipitation
Reference: PMID 21543332

Subunits (2):
- MCIDAS (multiciliate differentiation and DNA synthesis associated cell cycle protein): Multicilin
- GMNN (geminin DNA replication inhibitor): Geminin

Complex: GMNN-MCIDAS complex
Sequence analysis suggested that Idas could associate with Geminin and/or Cdt1. The results suggest that Idas and Idas-Geminin complexes do not interact with Cdt1 in cells (PMID:21543332).
Functions: regulation of mitotic cell cycle
